FTCD (Homo sapiens): relations recorded in Recon X
Pathway Commons derived these pairs by rule from the database's reactions. Any PMIDs belong to those reactions, and may not test the pair.

FTCD catalyses a step that follows the step catalysed by ALDH1L1 [PMID 2733692, 12815595, 18848533]; ATIC [PMID 7901203, 8567683, 9378707, 10773664, 11096114, 11948179 and 3 more]; DHFR [PMID 6323448, 6504041, 12815595]; MTHFD1 [PMID 12815595]; MTR [PMID 2407589, 7901203, 8968736, 8968737, 9013615, 10773664 and 1 more]; SHMT1 [PMID 8505317, 8611185, 9038835, 12815595]; SLC19A1 [PMID 11375437, 12815595, 14770311].
FTCD catalyses a step that precedes the step catalysed by AKR1A1 [PMID 12009299, 12669231, 14697341]; AKR1B1 [PMID 12009299, 12669231, 14697341]; BCAT1 [PMID 6933702, 9165094, 12815595]; CTPS1 [PMID 14697341]; DCTD [PMID 7642519, 7685356, 14697341]; FPGS [PMID 1409616, 7901203, 8662720, 10773664, 10777604, 12815595]; GAD1 [PMID 1924293, 7901203, 8088791, 10673368, 10773664, 12815595 and 3 more]; GAD2 [PMID 1924293, 7901203, 8088791, 10673368, 10773664, 12815595 and 3 more]; GCLC [PMID 7826375, 7901203, 9675072, 10515893, 10733484, 10773664 and 3 more]; GCLM [PMID 7826375, 7901203, 9675072, 10515893, 10733484, 10773664 and 3 more]; GLUL [PMID 7901203, 8551033, 9359847, 10773664, 12815595, 14697341 and 3 more]; GOT1 [PMID 2225456, 3346220, 6930651, 7113743, 7460273, 12815595 and 2 more]; GPT [PMID 1931970, 7901203, 9119391, 10773664, 11863375, 12815595]; GPT2 [PMID 11863375, 12815595]; HIBCH [PMID 1968061, 3888072, 12815595, 14697341]; KYAT1 [PMID 8908429, 10559215, 10756023, 12815595]; LGSN [PMID 12815595, 14697341]; MTHFD1 [PMID 1881876, 2786332, 12815595, 14697341]; MTHFD2L [PMID 2786332, 14697341]; NME1 [PMID 1968061, 3511062, 12815595]; NME1-NME2 [PMID 1968061, 3511062, 12815595]; NME2 [PMID 1968061, 3511062, 12815595]; NME3 [PMID 1968061, 3511062, 12815595]; NME4 [PMID 1968061, 3511062, 12815595]; NME5 [PMID 1968061, 3511062, 12815595].
FTCD catalyses a step that precedes the step catalysed by NME6 [PMID 1968061, 3511062, 12815595]; NME7 [PMID 1968061, 3511062, 12815595]; PKLR [PMID 1968061, 3511062, 12815595]; PKM [PMID 1968061, 3511062, 12815595]; PNPO [PMID 6380540, 14697341]; PSAT1 [PMID 7901203, 10773664, 12633500, 12815595]; RHBG [PMID 1417776, 8595899, 10444453, 11024028, 12920597, 14697341 and 2 more]; SLC12A1 [PMID 7629105, 8640224, 10617769, 12657561, 12739168, 14697341]; SLC12A4 [PMID 8663127, 10187864, 10347194, 10600773, 12657561, 14697341 and 1 more]; SLC12A6 [PMID 8663127, 10187864, 10347194, 10600773, 12657561, 14697341 and 1 more]; SLC12A7 [PMID 8663127, 10187864, 10347194, 10600773, 12657561, 14697341 and 1 more]; SLC17A6 [PMID 7901203, 8632143, 10773664, 11432869, 11698620, 12151341 and 3 more]; SLC17A7 [PMID 7901203, 8632143, 10773664, 11001057, 11432869, 11698620 and 5 more]; SLC17A8 [PMID 7901203, 8632143, 10773664, 11432869, 11698620, 12151341 and 4 more]; SLC24A2 [PMID 9478004, 10484410, 10662833, 11294880, 12379639, 14697341 and 1 more]; SLC25A12 [PMID 7901203, 10369257, 10642534, 10773664, 11566871, 12602510 and 6 more]; SLC25A13 [PMID 7901203, 10369257, 10642534, 10773664, 11566871, 12602510 and 6 more]; SLC25A18 [PMID 7901203, 10773664, 11897791, 12815595, 14598172, 15592994 and 1 more]; SLC25A22 [PMID 7901203, 10773664, 11897791, 12815595, 14598172, 15592994 and 1 more]; SLC3A2 [PMID 7358676, 7901203, 10773664, 11417227, 12815595, 14770310 and 1 more]; SLC7A11 [PMID 7358676, 7901203, 10773664, 11417227, 12815595, 14770310 and 1 more]; SLC9A1 [PMID 2536298, 2581505, 7631746, 8199403, 8595899, 10444453 and 2 more]; SLC9A2 [PMID 2536298, 2581505, 7631746, 8199403, 8595899, 10444453 and 2 more]; SLC9A3 [PMID 2536298, 2581505, 7631746, 8199403, 8595899, 10444453 and 2 more].
FTCD controls consumption of (6S)-5,6,7,8-tetrahydrofolate(2-) [PMID 7901203, 10773664, 12815595]; 5-formimidoyltetrahydrofolate(2-) [PMID 12815595, 14697341]; N-formimidoyl-L-glutamate(2-) [PMID 7901203, 10773664, 12815595].
FTCD controls production of (6R)-5,10-methenyltetrahydrofolate [PMID 14697341]; 5-formimidoyltetrahydrofolate(2-) [PMID 12815595]; L-glutamate(1-) [PMID 7901203, 10773664, 12815595]; ammonium [PMID 12815595, 14697341].